MNXR196809: ginsenosidase type III

Reaction: 2 D-glucose + ginsenoside Mx = ginsenoside Rb3 + 2 H2O
Mass and charge balanced.
Compounds:
- D-glucose (MNXM1364061; chebi:4167), C6H12O6, charge 0, SMILES OC[C@H]1OC(O)[C@H](O)[C@@H](O)[C@@H]1O
- ginsenoside Mx (MNXM1368234; chebi:77490), C41H70O12, charge 0, SMILES CC(C)=CCC[C@](C)(O[C@@H]1O[C@H](CO[C@@H]2OC[C@@H](O)[C@H](O)[C@H]2O)[C@@H](O)[C@H](O)[C@H]1O)[C@H]1CC[C@]2(C)[C@@H]1[C@H](O)C[C@@H]1[C@@]3(C)CC[C@H](O)C(C)(C)[C@@H]3CC[C@]12C
- ginsenoside Rb3 (MNXM147112; chebi:77153), C53H90O22, charge 0, SMILES CC(C)=CCC[C@](C)(O[C@@H]1O[C@H](CO[C@@H]2OC[C@@H](O)[C@H](O)[C@H]2O)[C@@H](O)[C@H](O)[C@H]1O)[C@H]1CC[C@]2(C)[C@@H]1[C@H](O)C[C@@H]1[C@@]3(C)CC[C@H](O[C@@H]4O[C@H](CO)[C@@H](O)[C@H](O)[C@H]4O[C@@H]4O[C@H](CO)[C@@H](O)[C@H](O)[C@H]4O)C(C)(C)[C@@H]3CC[C@]12C
- H2O (WATER; mnx:WATER), H2O, charge 0, SMILES [H]O[H]
EC numbers: 3.2.1.191 (ginsenosidase type III); 3.2.1.z

The same reaction in each source database:
- MetaCyc RXN-14598: ginsenoside Rb3 + 2 H2O => ginsenoside Mx + 2 D-glucopyranose
